Increased, PPAR-alpha activation leads to Decreased, bile flow
Key event relationship 1095, AOP-Wiki
Upstream event: Increased, PPAR-alpha activation
Downstream event: Decreased, bile flow

Part of:
- PPARalpha activation leading to pancreatic acinar tumors in the rat and mouse (AOP 166)